Calcium bromide
KEGG compound C13189

[Properties]
Formula: CaBr2
Exact mass: 197.7993
Mol weight: 199.89

[Comment]
Same as: D01723

[Cross-references]
CAS: 7789-41-5
PubChem: 585253
ChEBI: 31338
NIKKAJI: J43.725E
